Organism: Homo sapiens
Category: Metabolite Pathway / Metabolic

Compounds and other labels in the diagram
Amino acids; Protein

Pathway: XAV-19 Drug Metabolism (SMP0130048)